# Crotoxin complex, aCA3-bCA2/3/4-CBb variant
Organism: Crotalus durissus terrificus
Complex Portal accession: CPX-2468
Assembly: Heterotetramer

Class I, beta-neurotoxin, composed of an acidic, non-toxic and non-enzymatic subunit (CA), and a basic, weakly toxic, phospholipase A2 protein (CB). The neurotoxin causes paralysis by both pre- and postsynaptic blocking of acetylcholine signalling. The CA subunit increases the lethal potency of the uncomplexed CB subunit by enabling the toxin to reach the specific protein crotoxin receptor at the neuromuscular junction.

Properties: Class I complex variants, composed of CBb, CBc, CBd with any of the CA isoforms, contain very stable complexes (half-life 10-20 min, Kd = 4.5 nM) of high toxicity and low PLA2 activity. The noncovalent complex is stabilized by numerous hydrophobic contacts, seven intermolecular polar contacts and a chloride binding site. Both the alpha- and beta-chain of CA2 contribute to the buried surface interface with the CB subunit.

Gene Ontology: phospholipase A2 activity (GO:0004623); extracellular region (GO:0005576); toxin activity (GO:0090729)

Components:
calcium(2+) (CHEBI:29108), 1 copy
Phospholipase A2 homolog crotoxin acid subunit CA, UniProt P08878-PRO_0000022856, 1 copy
Phospholipase A2 homolog crotoxin acid subunit CA, UniProt P08878-PRO_0000022858, 1 copy
Phospholipase A2 homolog crotoxin acid subunit CA, UniProt P08878-PRO_0000420453, 1 copy
Phospholipase A2 crotoxin basic subunit CBb, UniProt P0CG56, 1 copy

EC: 3.1.1.4
Rhea reactions: RHEA:15801
Evidence: biological system reconstruction evidence based on paralogy evidence used in manual assertion (ECO:0005546)
References: PMID 20109480, PMID 21787789, PMID 8513799